Pathway figure: Induction of immune response to Wolbachia infection in S2 cells
Paper: Genome-wide analysis of the interaction between the endosymbiotic bacterium Wolbachia and its Drosophila host. Zhiyong Xi, et al. BMC Genomics. 2008;9:1-1. PMC2253531, Figure 5
Text mining of the figure suggests these Homo sapiens genes: MYD88, TUB, FADD, REL

Caption: Induction of immune response to Wolbachia infection in S2 cells. Activation of both Toll and Imd pathways result in up-regulation of Dorsal and Relish, which might lead to a specific antimicrobial expression profile against Wolbachia. Negative cross talk between Imd and JNK pathway is also observed [48].
